Reaction: Butanoyl-CoA + Electron-transferring flavoprotein <-> CO2 + Reduced electron-transferring flavoprotein + trans-Prop-2-enoyl-CoA (SABIO-RK)